Organism: Human herpesvirus 8
Source: Phospho.ELM

Substrates and sites (1):
- Q91GT2: Y480 QAATQPTDDLYEEVLFPRN; PMID 12915550

Kinase or kinase group: Yes
